Left side:
- N-(9Z-octadecenoyl)-ethanolamine phosphate [N-oleoylethanolamine phosphate(2−)]: CHEBI:145465; formula C20H38NO5P, charge -2; SMILES CCCCCCCC/C=C\CCCCCCCC(=O)NCCOP(=O)([O-])[O-]
- H2O [water]: CHEBI:15377; formula H2O, charge 0; SMILES O
Right side:
- N-(9Z-octadecenoyl) ethanolamine [oleoyl ethanolamide]: CHEBI:71466; formula C20H39NO2, charge 0; SMILES CCCCCCCC/C=C\CCCCCCCC(=O)NCCO
- phosphate [hydrogenphosphate]: CHEBI:43474; formula HO4P, charge -2; SMILES O=P([O-])([O-])O
Reaction SMILES (left to right): CCCCCCCC/C=C\CCCCCCCC(=O)NCCOP(=O)([O-])[O-].[H]O[H]>>CCCCCCCC/C=C\CCCCCCCC(=O)NCCO.O=P([O-])([O-])O
Status: approved, chemically balanced.

Enzymes curated in Swiss-Prot (13 proteins, 6 organisms):
- Homo sapiens (Human): PLPP1, Phospholipid phosphatase 1 (O14494; physiological direction left-to-right; experimental; PMID:9607309); PLPP3, Phospholipid phosphatase 3 (O14495; physiological direction left-to-right; experimental; PMID:9607309); PLPP2, Phospholipid phosphatase 2 (O43688; physiological direction left-to-right; experimental; PMID:9607309)
- Bos taurus (Bovine): PLPP2, Phospholipid phosphatase 2 (Q2HJ61; physiological direction left-to-right; by similarity); PLPP3, Phospholipid phosphatase 3 (Q3SZE3; physiological direction left-to-right; by similarity)
- Cavia porcellus (Guinea pig): PLPP1, Phospholipid phosphatase 1 (O88956; physiological direction left-to-right; by similarity)
- Mus musculus (Mouse): Plpp1, Phospholipid phosphatase 1 (Q61469; physiological direction left-to-right; by similarity); Plpp3, Phospholipid phosphatase 3 (Q99JY8; physiological direction left-to-right; by similarity); Plpp2, Phospholipid phosphatase 2 (Q9DAX2; physiological direction left-to-right; by similarity)
- Rattus norvegicus (Rat): Plpp1, Phospholipid phosphatase 1 (O08564; physiological direction left-to-right; by similarity); Plpp3, Phospholipid phosphatase 3 (P97544; physiological direction left-to-right; by similarity); Plpp2, Phospholipid phosphatase 2 (Q8K593; physiological direction left-to-right; by similarity)
- Sus scrofa (Pig): PLPP1, Phospholipid phosphatase 1 (P60588; physiological direction left-to-right; by similarity)

Literature: PMID:9607309

These participants make up RHEA:62160: N-(9Z-octadecenoyl)-ethanolamine phosphate + H2O = N-(9Z-octadecenoyl) ethanolamine + phosphate
Specific form of: an N-acylethanolamine phosphate + H2O = an N-acylethanolamine + phosphate (RHEA:62172)
